Curated lipid reactions of one Homo sapiens enzyme (SwissLipids):

- 1 (13S,14S)-epoxy-(4Z,7Z,9E,11E,16Z,19Z)-docosahexaenoate + 1 glutathione => 1 (13R)-S-glutathionyl-(14S)-hydroxy-(4Z,7Z,9E,11E,16Z,19Z)-docosahexaenoate [RHEA:53509]
- glutathione + leukotriene A4 => leukotriene C4 [RHEA:17619]

The entry described above is GSTM4 (Glutathione S-transferase Mu 4, Q03013), Homo sapiens.